Pathway figure: Model diagram of tumor necrosis factor-alpha (TNFA) signaling
Paper: The ology of neuropathy: an integrative review of the role of neuroinflammation and TNF-α axonal transport in neuropathic pain. Robert R. Myers, et al. J Peripher Nerv Syst. ;16(4):277-286. PMC4444223, F1
Text mining of the figure suggests these Homo sapiens genes: AN, TNF, FADD, BID, ELK1
Text mining of the figure suggests these Mus musculus genes: Tnf, Rip, Fadd, Bid, Elk1

Caption: A model diagram of tumor necrosis factor-alpha (TNF-α) signaling. TNF-α is enzymatically cleaved from a 26-kDa cell-surface-bound monomer by TNF-α-converting enzyme to form a 17-kDa soluble cytokine that is a target for therapeutic sequestration by soluble receptors. Both forms of TNF-α can interact with either of two distinct receptors, p55TNFR1 and p75TNFR2. Receptor-mediated effects can trigger cell activation, cytokine suppression, cytokine upregulation, or apoptosis, depending on the complex interactions between the pathways illustrated. Interactions between the p38 mitogen-activated protein kinase (MAPK) pathway and the JNK pathway are especially important. p38 inhibitors are of particular interest because of their relationship to gene expression which can result in reduction of TNF-α protein expression.
